Curated chemical-gene interactions, Comparative Toxicogenomics Database
Organism: Homo sapiens

The compound results in increased activity of protein:
- ESRRG (PMID 31127318)
- TRPA1 (PMID 21591660)
- TRPV3 (PMID 29658714)

The compound results in increased expression of mRNA:
- CXCL8 (PMID 30945539)

Interactions in context:
- 2-(1,3-dimethyl-2,6-dioxo-1,2,3,6-tetrahydro-7H-purin-7-yl)-N-(4-isopropylphenyl)acetamide inhibits the reaction [the compound results in increased expression of CXCL8 mRNA] (PMID 30945539)
- the compound inhibits the reaction [IYD protein results in increased metabolism of Monoiodotyrosine] (PMID 33352258)
- [SAG compound co-treated with the compound co-treated with Fibroblast Growth Factor 2] results in increased expression of KEAP1 mRNA (PMID 36682590)
- [Chir 99021 co-treated with the compound] results in decreased expression of MEOX1 mRNA (PMID 36682590)
- [Chir 99021 co-treated with the compound] results in increased expression of NANOG mRNA (PMID 36682590)
- [Chir 99021 co-treated with the compound] results in decreased expression of PAX3 mRNA (PMID 36682590)
- [SAG compound co-treated with the compound co-treated with Fibroblast Growth Factor 2] results in decreased expression of PAX9 mRNA (PMID 36682590)
- [Chir 99021 co-treated with the compound] results in increased expression of POU5F1 mRNA (PMID 36682590)
- [SAG compound co-treated with the compound co-treated with Fibroblast Growth Factor 2 co-treated with Ascorbic Acid co-treated with alpha-glycerophosphoric acid co-treated with Dexamethasone] results in decreased expression of RUNX2 mRNA (PMID 36682590)
- [SAG compound co-treated with the compound co-treated with Fibroblast Growth Factor 2 co-treated with Ascorbic Acid co-treated with alpha-glycerophosphoric acid co-treated with Dexamethasone] results in decreased expression of SP7 mRNA (PMID 36682590)
- [SAG compound co-treated with the compound co-treated with Fibroblast Growth Factor 2 co-treated with Ascorbic Acid co-treated with alpha-glycerophosphoric acid co-treated with Dexamethasone] results in increased expression of SPP1 mRNA (PMID 36682590)
- [Chir 99021 co-treated with the compound] results in decreased expression of TBX6 mRNA (PMID 36682590)

Effects on cell and tissue processes:
- the compound results in increased negative regulation of cell population proliferation, in HEK293 Cells (PMID 29555536)
- the compound results in decreased ossification, in Pluripotent Stem Cells (PMID 36682590)
- the compound results in increased positive regulation of cell death, in Bronchi, Epithelial Cells, Cell Line (PMID 29658714)
- TRPV3 protein promotes the reaction [the compound results in increased positive regulation of cell death], in Bronchi, Epithelial Cells, Cell Line (PMID 29658714)

Compound: 2,4-di-tert-butylphenol (MeSH C056559)
